Camphene (cpd03746) in ModelSEED biochemistry

formula C10H16, charge 0, mass 136.0; SMILES C=C1C2CCC(C2)C1(C)C; InChIKey CRPUJAZIXJMDBK-UHFFFAOYSA-N

Synonyms: Comphene

KEGG C06076

Formed in:
- Geranyldiphosphate <=> PPi + Camphene (rxn14337, EC 4.2.3.-)
Consumed in:
- Camphene => Geranyldiphosphate (rxn06073)